Pathway: 1,6-anhydro-N-acetylmuramate degradation
Organism: Psychromonas ingrahamii (strain DSM 17664 / CCUG 51855 / 37)

Class: Amino-sugar metabolism

Member: N-acetylmuramic acid 6-phosphate etherase, gene murQ (Ping_1065), UniProt A1STT9, EC 4.2.1.126
  N-acetyl-D-muramate 6-phosphate + H2O = N-acetyl-D-glucosamine 6-phosphate + (R)-lactate [RHEA:26410]
  Evidence for the pathway: by sequence model
